Enzyme: tyrosinase
EC 1.14.18.1
Class: Oxidoreductases > Acting on paired donors, with incorporation or reduction of molecular oxygen > With another compound as one donor, and incorporation of one atom of oxygen into the other donor
Systematic name: L-tyrosine,L-dopa:oxygen oxidoreductase
Also called: monophenol monooxygenase; phenolase; monophenol oxidase; cresolase; monophenolase; tyrosine-dopa oxidase; monophenol monooxidase; monophenol dihydroxyphenylalanine:oxygen oxidoreductase; N-acetyl-6-hydroxytryptophan oxidase; monophenol, dihydroxy-L-phenylalanine oxygen oxidoreductase; o-diphenol:O2 oxidoreductase; phenol oxidase

## Reaction
- (1) L-tyrosine + O2 = dopaquinone + H2O (overall reaction)
- (1a) L-tyrosine + 1/2 O2 = L-dopa
- (1b) L-dopa + 1/2 O2 = dopaquinone + H2O
- (2) 2 L-dopa + O2 = 2 dopaquinone + 2 H2O

## Reactions in KEGG
- Oxygen + 2 L-Tyrosine <=> 2 3,4-Dihydroxy-L-phenylalanine (R00031)
- Oxygen + 2 3,4-Dihydroxy-L-phenylalanine <=> 2 Dopaquinone + 2 H2O (R00045)
- 3,4-Dihydroxy-L-phenylalanine + L-Tyrosine + Oxygen <=> Dopaquinone + 3,4-Dihydroxy-L-phenylalanine + H2O (R02078)
- Oxygen + 2 Catechol <=> 2 o-Benzoquinone + 2 H2O (R00058)
- L-Tyrosine + Oxygen <=> 3,4-Dihydroxy-L-phenylalanine + H2O (R00731)
- 2 Hydroquinone + Oxygen <=> 2 p-Benzoquinone + 2 H2O (R02363)
- Tyramine + Oxygen + NADH + H+ <=> Dopamine + NAD+ + H2O (R02383)
- 4-Coumarate + Oxygen + Caffeate <=> Caffeate + H2O + Caffeoquinone (R02950)
- (S)-N-Methylcoclaurine + Oxygen + Reduced acceptor <=> 3'-Hydroxy-N-methyl-(S)-coclaurine + H2O + Acceptor (R04693)
- 2 5,6-Dihydroxyindole + Oxygen <=> 2 Indole-5,6-quinone + 2 H2O (R04884)

## Substrates
- L-tyrosine; O2; L-dopa

## Products
- dopaquinone; H2O; L-dopa

## Pathways
- Tyrosine metabolism (map00350)
- Isoquinoline alkaloid biosynthesis (map00950)
- Metabolic pathways (map01100)
- Biosynthesis of secondary metabolites (map01110)

## Comment
- A type III copper protein found in a broad variety of bacteria, fungi, plants, insects, crustaceans, and mammals, which is involved in the synthesis of betalains and melanin. The enzyme, which is activated upon binding molecular oxygen, can catalyse both a monophenolase reaction cycle (reaction 1) or a diphenolase reaction cycle (reaction 2). During the monophenolase cycle, one of the bound oxygen atoms is transferred to a monophenol (such as L-tyrosine), generating an o-diphenol intermediate, which is subsequently oxidized to an o-quinone and released, along with a water molecule. The enzyme remains in an inactive deoxy state, and is restored to the active oxy state by the binding of a new oxygen molecule. During the diphenolase cycle the enzyme binds an external diphenol molecule (such as L-dopa) and oxidizes it to an o-quinone that is released along with a water molecule, leaving the enzyme in the intermediate met state. The enzyme then binds a second diphenol molecule and repeats the process, ending in a deoxy state [7]. The second reaction is identical to that catalysed by the related enzyme catechol oxidase (EC 1.10.3.1). However, the latter can not catalyse the hydroxylation or monooxygenation of monophenols.

## Orthologs
- tyrosinase (TYR, K00505): human TYR

## History
- EC 1.14.18.1 created 1972, modified 1976, modified 1980 (EC 1.14.17.2 created 1972, incorporated 1984), modified 2012

## References
- Dawson CR and Tarpley WB. The copper oxidases. In: Sumner JB, Myrback K (eds). The Enzymes. 1st ed. Vol. 2. New York: Academic Press; 1951. p. 454-498.
- Patil SS and Zucker M. Potato phenolases. Purification and properties. J Biol Chem 240:3938-43 (1965) PMID:5842066
- POMERANTZ SH. Separation, purification, and properties of two tyrosinases from hamster melanoma. J Biol Chem 238:2351-7 (1963) PMID:13972077
- Robb DA. `Tyrosinase. In: Lontie R (ed). Copper Proteins and Copper Enzymes. Vol. 2. Boca Raton, FL: CRC Press; 1984. p. 207-240.
- Sanchez-Ferrer A et al. Tyrosinase: a comprehensive review of its mechanism. Biochim Biophys Acta 1247:1-11 (1995) PMID:7873577
- Steiner U et al. Assay for tyrosine hydroxylation activity of tyrosinase from betalain-forming plants and cell cultures. Anal Biochem 238:72-5 (1996) PMID:8660589
- Rolff M et al. Copper-O2 reactivity of tyrosinase models towards external monophenolic substrates: molecular mechanism and comparison with the enzyme. Chem Soc Rev 40:4077-98 (2011) PMID:21416076
